Rewiring of Lipid Metabolism in Adipose Tissue Macrophages in Obesity: Impact on Insulin Resistance and Type 2 Diabetes
Rewiring of Lipid Metabolism in Adipose Tissue Macrophages in Obesity: Impact on Insulin Resistance and Type 2 Diabetes. Veronica D. Dahik, et al. Int J Mol Sci. 2020 Aug;21(15):5505. PMC7432680, F1

Lipid handling in adipose tissue macrophages in diet-induced obesity.In diet-induced obesity, adipose tissue macrophages are metabolically activated by free fatty acids (FFA) released by lipolysis of triglycerides from adipocytes or from triglyceride-rich lipoproteins by lipoprotein lipase, through Cd36 and toll-like receptors. Accumulation and storage of lipids in adipose tissue macrophages (ATMs) under the form of lipid droplets occur through the uptake of triglyceride-rich lipoproteins by specific receptors such as very low-density lipoprotein (VLDLR) or through the internalization of adipocyte-derived exosomes by macropinocytosis. In crown-like structures, necrotic-like adipocyte clearance by ATM in acidic lysosomal synapses through a mechanism of exophagy also contributes to foam cell formation. As a result, ATMs are characterized by an increased content of triglycerides, free cholesterol, ceramides and fatty acids, which can either be synthesized into other lipids (See ), be stored in lipid droplets or catabolized through the lysosomal pathway. The accumulation of free cholesterol and sphingolipids such as sphingomyelin into membrane lipid rafts promotes the recruitment of TLR4 at the cell surface and contributes to the activation of inflammatory signaling pathways. ABCA1 and ABCG1 transporters promote the efflux of lipids from ATM to high-density lipoproteins allowing the reduction in lipid raft formation, thus ensuring an optimal lipoprotein lipase activity which participates in foam-like cell formation. Fatty acid synthesis, elongation and desaturation are under the control of liver X receptor (LXR) and sterol regulatory element-binding protein (SREBP1) thus exerting an important role in the relative cellular content of saturated and polyunsaturated fatty acids. Increased cellular levels of free cholesterol and saturated fatty acids trigger endoplasmic reticulum stress, inflammation and apoptosis, which can be alleviated by an enrichment in polyunsaturated fatty acids through mechanisms dependent or independent of the GPR120 receptor. Production of eicosanoids and resolvins from ω-6 and ω-3 polyunsaturated fatty acids, respectively, induces or represses inflammation in ATM. Increased turnover of phosphatidylcholine as well as oxidation of phospholipids also participate in the inflammatory status of ATM. As a whole, the rewiring of the lipid metabolism in ATM promotes adipose tissue inflammation and contributes to the establishment of insulin resistance and type 2 diabetes. ABCA1, ATP-binding cassette A1; ABCG1, ATP-binding cassette G1; ATGL, Adipose triglyceride lipase; Chol, cholesterol; CHOP, CCAAT-enhancer-binding protein homologous protein; FAS, fatty acid synthase; FFA, free fatty acids; GPR120, G protein-coupled receptor 120; HMGCoAR, 3-hydroxy-3-methyl-glutaryl-coenzyme A reductase; HSL, hormone-sensitive lipase; IR, insulin resistance; LPL, lipoprotein lipase; LR, lipid rafts; LXR, liver X receptor; MGL, monoacylglycerol lipase; oxPL, oxidized PL; PCYT1A, phosphate cytidylyltransferase 1; PL, phospholipid; PUFA, polyunsaturated fatty acid; SFA, saturated fatty acid; SM, sphingomyelin; SREBP1, sterol regulatory element-binding protein 1; T2D, type 2 diabetes; TLR, toll-like receptor; TG, triglyceride; TRL, triglyceride-rich lipoproteins; VLDLR, very low-density lipoprotein receptor.

Automatic matches of the figure's words to Homo sapiens gene names (unchecked): TG, TLR4, CD36, ABCA1, FAS, ATM, ABCG1
Automatic matches of the figure's words to Mus musculus gene names (unchecked): Tg, Tlr4, Cd36, pl, Abca1, Fas, Atm, Abcg1
